Pathway figure: Imaginal disc growth factor maintains cuticle structure and controls melanization in the spot pattern formation of Bombyx mori
Paper: Imaginal disc growth factor maintains cuticle structure and controls melanization in the spot pattern formation of Bombyx mori. Yun Gao, et al. PLoS Genet. 2020 Sep;16(9):e1008980. PMC7544146, F6
Text mining of the figure suggests these Homo sapiens genes: PPBP, TH, MFAP1, NT5C2, DDC

Caption: The italic rosy (increased) and green (decreased) letters represent the markedly alternated genes of melanin synthesis pathways in crescents and star spots areas during the moulting. The metabolites of hemolymp whose abundance changed significantly are in colored circles. Dots from blue to orange represent the increasing metabolite levels. Black dots are metabolites that were not detected by MS.
